Influenza A Virus (IAV) shedding and transmission
Key event 2194, AOP-Wiki

Level of organisation: Individual
Component: process transmission of virus (GO:0019089), action occurrence
Upstream events: Influenza A Virus (IAV) budding

Part of:
- Binding of Influenza A Virus (IAV) to Sialic Acid Glycan Receptor leads to viral infection proliferation (AOP 506, as adverse outcome)